Reaction: L-citrulline (MNXM732471) [side 1] = L-citrulline (MNXM732471) [side 2]
Mass and charge balanced. Transport between compartments.
Compounds:
- L-citrulline (MNXM732471; chebi:57743), C6H13N3O3, charge 0, SMILES NC(=O)NCCC[C@H]([NH3+])C(=O)[O-]

The same reaction in each source database:
- BiGG: L-Citrulline [cytosol] = L-Citrulline [mitochondrion]
- BiGG: L-Citrulline [model boundary] = L-Citrulline [extracellular]
- BiGG: L-Citrulline [model boundary] = L-Citrulline [cytosol]
- BiGG: L-Citrulline [extracellular] = L-Citrulline [cytosol]
- MetaCyc: L-citrulline [inside] => L-citrulline [outside]
- SABIO-RK: L-Citrulline [inside] <=> L-Citrulline [outside]
- ModelSEED: Citrulline [inside] = Citrulline [outside]

Names: Citrulline transport via diffusion, mitochondria; L-Citrulline exchange; Sink citr; Amino Acid-Polyamine-Organocation (APC); TRANS-RXN-227.cm; TRANS-RXN-228.cd; TR_met927_c_g
EC numbers: 2.A.3.3.2
Source identifiers: BiGG CITRtm, BiGG EX_citr__L_e, BiGG SK_citr__L_c, BiGG r0817, MetaCyc TRANS-RXN-227, SABIO-RK 10419, ModelSEED rxn29082, ModelSEED rxn29083, ModelSEED rxn32225
MetaNetX MNXR96735
